oxygenase LndZ5/LanZ5
KEGG ortholog K15933
Symbol: lndZ5, lanZ5

[Reactions catalysed]
  Landomycin H <=> 8-D-Olivosyl-landomycin (R09357)

[Pathways]
  Biosynthesis of type II polyketide products (map01057)
  Biosynthesis of secondary metabolites (map01110)

[Cross-references]
  COG: COG1960

[References]
  Ostash B et al. Generation of new landomycins by combinatorial biosynthetic manipulation of the LndGT4 gene of the landomycin E cluster in S. globisporus. Chem Biol 11:547-55 (2004) PMID:15123249
  Westrich L et al. Cloning and characterization of a gene cluster from Streptomyces cyanogenus S136 probably involved in landomycin biosynthesis. FEMS Microbiol Lett 170:381-7 (1999) PMID:9933932
